Organism: Anaeromyxobacter dehalogenans (strain 2CP-C)

Sub-pathway: heme O from protoheme
Step 1 of 1: Protoheme IX farnesyltransferase, gene ctaB (Adeh_0901), UniProt Q2IPE5, EC 2.5.1.141
  heme b + (2E,6E)-farnesyl diphosphate + H2O = Fe(II)-heme o + diphosphate [RHEA:28070]
  Location: Cell inner membrane; Multi-pass membrane protein
  Function: Converts heme B (protoheme IX) to heme O by substitution of the vinyl group on carbon 2 of heme B porphyrin ring with a hydroxyethyl farnesyl side group.
  Evidence for the pathway: by sequence model

Pathway: heme O biosynthesis (porphyrin-containing compound metabolism) in Anaeromyxobacter dehalogenans (strain 2CP-C).
